Left side:
- propylmalonyl-CoA [propylmalonyl-CoA(5-)]: CHEBI:747724; formula C27H39N7O19P3S, charge -5
- NADP(+) [NADP(3−)]: CHEBI:58349; formula C21H25N7O17P3, charge -3; SMILES NC(=O)c1ccc[n+]([C@@H]2O[C@H](COP(=O)([O-])OP(=O)([O-])OC[C@H]3O[C@@H](n4cnc5c(N)ncnc54)[C@H](OP(=O)([O-])[O-])[C@@H]3O)[C@@H](O)[C@H]2O)c1
Right side:
- (2E)-pentenoyl-CoA [(2E)-pentenoyl-CoA(4−)]: CHEBI:86160; formula C26H38N7O17P3S, charge -4; SMILES CC/C=C/C(=O)SCCNC(=O)CCNC(=O)[C@H](O)C(C)(C)COP(=O)([O-])OP(=O)([O-])OC[C@H]1O[C@@H](n2cnc3c(N)ncnc32)[C@H](O)[C@@H]1OP(=O)([O-])[O-]
- CO2 [carbon dioxide]: CHEBI:16526; formula CO2, charge 0; SMILES O=C=O
- NADPH [NADPH(4−)]: CHEBI:57783; formula C21H26N7O17P3, charge -4; SMILES NC(=O)C1=CN([C@@H]2O[C@H](COP(=O)([O-])OP(=O)([O-])OC[C@H]3O[C@@H](n4cnc5c(N)ncnc54)[C@H](OP(=O)([O-])[O-])[C@@H]3O)[C@@H](O)[C@H]2O)C=CC1
Status: approved, chemically balanced.

Literature: PMID:19601645

These participants make up RHEA:87383: propylmalonyl-CoA + NADP(+) = (2E)-pentenoyl-CoA + CO2 + NADPH
Specific form of: a 2-carboxyacyl-CoA + NADP(+) = a (2E)-enoyl-CoA + CO2 + NADPH (RHEA:87379)
